One subsystem of iEC1364_W, a genome-scale metabolic model of Escherichia coli W: 142 reactions and 77 genes.
The model file names no subsystems; reactions are grouped by the subsystem or pathway that their identifiers have in BiGG, VMH, KEGG or MetaCyc, so a group may be only a fragment of its pathway.

1. 2',3'-cyclic-nucleotide phosphodiesterase (UMP) (periplasm), EC 3.1.4.16
   2',3'-Cyclic UMP + H2O => 3 UMP + H+  (periplasm)
   Genes: cpdB

2. 3'-nucleotidase (UMP) (periplasm), EC 3.1.3.6
   3 UMP + H2O => Phosphate + Uridine  (periplasm)
   Genes: cpdB

3. 2',3'-cyclic-nucleotide phosphodiesterase (CMP) (periplasm), EC 3.1.4.16
   2',3'-Cyclic CMP + H2O => 3 CMP + H+  (periplasm)
   Genes: cpdB

4. 3'-nucleotidase (CMP) (periplasm), EC 3.1.3.6
   3 CMP + H2O => Cytidine + Phosphate  (periplasm)
   Genes: cpdB

5. 2',3'-cyclic-nucleotide phosphodiesterase (AMP) (periplasm), EC 3.1.4.16
   2',3'-Cyclic AMP + H2O => 3 AMP + H+  (periplasm)
   Genes: cpdB

6. 3'-nucleotidase (AMP) (periplasm), EC 3.1.3.6
   3 AMP + H2O => Adenosine + Phosphate  (periplasm)
   Genes: cpdB

7. 2',3'-cyclic-nucleotide phosphodiesterase (GMP) (periplasm), EC 3.1.4.16
   2',3'-Cyclic GMP + H2O => Guanosine 3 phosphate + H+  (periplasm)
   Genes: cpdB

8. 3'-nucleotidase (GMP) (periplasm), EC 3.1.3.6
   Guanosine 3 phosphate + H2O => Guanosine + Phosphate  (periplasm)
   Genes: cpdB

9. ADPribose diphosphatase, EC 3.6.1.13
   ADPribose + H2O => AMP + 2 H+ + Alpha-D-Ribose 5-phosphate  (cytosol)
   Genes: nudE or nudF

10. Adenylate kinase, EC 2.7.4.3
   AMP + ATP <=> 2 ADP  (cytosol)
   Genes: adk

11. Adentylate kinase (GTP), EC 2.7.4.10, 2.7.4.4
   AMP + GTP <=> ADP + GDP  (cytosol)
   Genes: adk

12. Adenylate cyclase, EC 4.6.1.1
   ATP => CAMP + Diphosphate  (cytosol)
   Genes: cyaA

13. 3',5'-cyclic-nucleotide phosphodiesterase, EC 3.1.4.53, 3.1.4.17
   CAMP + H2O => AMP + H+  (cytosol)
   Genes: dos

14. AMP nucleosidase, EC 3.2.2.4
   AMP + H2O => Adenine + Alpha-D-Ribose 5-phosphate  (cytosol)
   Genes: amn

15. Adenine deaminase, EC 3.5.4.2
   Adenine + H2O + H+ => Hypoxanthine + Ammonium  (cytosol)
   Genes: ade

16. Hypoxanthine dehydrogenase, EC 1.17.1.4
   H2O + Hypoxanthine + Nicotinamide adenine dinucleotide => H+ + Nicotinamide adenine dinucleotide - reduced + Xanthine  (cytosol)
   Genes: xdhA and xdhB and xdhC

17. Xanthine dehydrogenase, EC 1.17.1.4
   H2O + Nicotinamide adenine dinucleotide + Xanthine => H+ + Nicotinamide adenine dinucleotide - reduced + Urate  (cytosol)
   Genes: xdhA and xdhB and xdhC

18. Xanthine phosphoribosyltransferase, EC 2.4.2.8, 2.4.2.22
   5-Phospho-alpha-D-ribose 1-diphosphate + Xanthine => Diphosphate + Xanthosine 5'-phosphate  (cytosol)
   Genes: gpt

19. 5'-nucleotidase (XMP), EC 3.1.3.5
   H2O + Xanthosine 5'-phosphate => Phosphate + Xanthosine  (cytosol)
   Genes: surE

20. Xanthosine hydrolase, EC 3.2.2.1
   H2O + Xanthosine => D-Ribose + Xanthine  (cytosol)
   Genes: rihC

21. Hypoxanthine phosphoribosyltransferase (Hypoxanthine), EC 2.4.2.8
   Hypoxanthine + 5-Phospho-alpha-D-ribose 1-diphosphate => IMP + Diphosphate  (cytosol)
   Genes: gpt or hpt

22. 5'-nucleotidase (IMP), EC 3.1.3.5, 3.1.3.99
   H2O + IMP => Inosine + Phosphate  (cytosol)
   Genes: surE

23. Inosine hydrolase, EC 3.2.2.8, 3.2.2.2, 3.2.2.1
   H2O + Inosine => Hypoxanthine + D-Ribose  (cytosol)
   Genes: rihC

24. Purine-nucleoside phosphorylase (Inosine), EC 2.4.2.15, 2.4.2.1
   Inosine + Phosphate <=> Hypoxanthine + Alpha-D-Ribose 1-phosphate  (cytosol)
   Genes: Deleted or deoD

25. Purine-nucleoside phosphorylase (Deoxyinosine), EC 2.4.2.1, 2.4.2.4
   Deoxyinosine + Phosphate <=> 2-Deoxy-D-ribose 1-phosphate + Hypoxanthine  (cytosol)
   Genes: Deleted or deoD

26. Deoxyuridine phosphorylase, EC 2.4.2.3, 2.4.2.1, 2.4.2.4, 2.4.2.2
   Deoxyuridine + Phosphate <=> 2-Deoxy-D-ribose 1-phosphate + Uracil  (cytosol)
   Genes: deoA or deoD

27. Purine-nucleoside phosphorylase (Deoxyadenosine), EC 2.4.2.1
   Deoxyadenosine + Phosphate <=> 2-Deoxy-D-ribose 1-phosphate + Adenine  (cytosol)
   Genes: deoD

28. Purine-nucleoside phosphorylase (Deoxyguanosine), EC 2.4.2.1, 2.4.2.4
   Deoxyguanosine + Phosphate <=> 2-Deoxy-D-ribose 1-phosphate + Guanine  (cytosol)
   Genes: Deleted or deoD

29. Thymidine phosphorylase, EC 2.4.2.4, 2.4.2.2
   Phosphate + Thymidine <=> 2-Deoxy-D-ribose 1-phosphate + Thymine  (cytosol)
   Genes: deoA

30. Guanine deaminase, EC 3.5.4.3
   Guanine + H2O + H+ => Ammonium + Xanthine  (cytosol)
   Genes: guaD

31. Guanine phosphoribosyltransferase, EC 2.4.2.8, 2.4.2.7, 2.4.2.22
   Guanine + 5-Phospho-alpha-D-ribose 1-diphosphate => GMP + Diphosphate  (cytosol)
   Genes: gpt or hpt

32. Guanylate kinase (GMP:ATP), EC 2.7.4.8
   ATP + GMP <=> ADP + GDP  (cytosol)
   Genes: gmk

33. 5'-nucleotidase (GMP), EC 3.1.3.5
   GMP + H2O => Guanosine + Phosphate  (cytosol)
   Genes: surE

34. Guanosine kinase, EC 2.7.1.73
   ATP + Guanosine => ADP + GMP + H+  (cytosol)
   Genes: gsk

35. Purine-nucleoside phosphorylase (Guanosine), EC 2.4.2.15, 2.4.2.1
   Guanosine + Phosphate <=> Guanine + Alpha-D-Ribose 1-phosphate  (cytosol)
   Genes: Deleted or deoD

36. Purine-nucleoside phosphorylase (Adenosine), EC 2.4.2.1
   Adenosine + Phosphate <=> Adenine + Alpha-D-Ribose 1-phosphate  (cytosol)
   Genes: deoD

37. Adenine phosphoribosyltransferase, EC 2.4.2.8, 2.4.2.7
   Adenine + 5-Phospho-alpha-D-ribose 1-diphosphate => AMP + Diphosphate  (cytosol)
   Genes: apt

38. Pyrimidine-nucleoside phosphorylase (uracil), EC 2.4.2.3, 2.4.2.2
   Phosphate + Uridine <=> Alpha-D-Ribose 1-phosphate + Uracil  (cytosol)
   Genes: udp

39. Dihydrouracil dehydrogenase (NAD), EC 1.3.1.1
   5,6-dihydrouracil + Nicotinamide adenine dinucleotide <=> H+ + Nicotinamide adenine dinucleotide - reduced + Uracil  (cytosol)
   Genes: yeiA and yeiT

40. Pyrimidine oxygenase
   H+ + Nicotinamide adenine dinucleotide - reduced + O2 + Uracil => Nicotinamide adenine dinucleotide + Ureidoacrylate peracid  (cytosol)
   Genes: rutA and rutF

41. Peroxyureidoacrylate hydrolase, EC 3.5.1.110
   H2O + Ureidoacrylate peracid => Carbamate + H+ + Peroxyaminoacrylate  (cytosol)
   Genes: rutB

42. Carbamate deaminase, EC 4.2.1.104, 3.5.1.110
   Carbamate + 2 H+ => CO2 + Ammonium  (cytosol)
   Genes: none (spontaneous)

43. Peroxyaminoacrylate reductase
   Nicotinamide adenine dinucleotide - reduced + Peroxyaminoacrylate => 3-Aminoacrylate + H2O + Nicotinamide adenine dinucleotide  (cytosol)
   Genes: rutC

44. 3-aminoacrylate hydrolase, EC 3.5.1.-
   3-Aminoacrylate + H2O + H+ => Malonate semialdehyde + Ammonium  (cytosol)
   Genes: rutD

45. Malonic semialdehyde reductase, EC 1.1.1.298, 1.1.1.-
   H+ + Malonate semialdehyde + Nicotinamide adenine dinucleotide phosphate - reduced => 3-Hydroxypropanoate + Nicotinamide adenine dinucleotide phosphate  (cytosol)
   Genes: rutE or ydfG

46. Uracil phosphoribosyltransferase, EC 2.4.2.9
   5-Phospho-alpha-D-ribose 1-diphosphate + Uracil => Diphosphate + UMP  (cytosol)
   Genes: upp

47. 5'-nucleotidase (UMP), EC 3.1.3.5
   H2O + UMP => Phosphate + Uridine  (cytosol)
   Genes: surE or yjjG

48. Uridine kinase (GTP:Uridine), EC 2.7.1.48
   GTP + Uridine => GDP + H+ + UMP  (cytosol)
   Genes: udk

49. UMP kinase, EC 2.7.4.4, 2.7.4.22, 2.7.4.14
   ATP + UMP <=> ADP + UDP  (cytosol)
   Genes: cmk or pyrH

50. Insosine kinase, EC 2.7.1.73
   ATP + Inosine => ADP + H+ + IMP  (cytosol)
   Genes: gsk

51. Ap4A synthetase, EC 2.7.7
   2 ATP + H+ => P1,P4-Bis(5'-adenosyl) tetraphosphate + Diphosphate  (cytosol)
   Genes: lysU

52. Ap4A hydrolase, EC 3.6.1.41
   P1,P4-Bis(5'-adenosyl) tetraphosphate + H2O => 2 ADP + 2 H+  (cytosol)
   Genes: apaH

53. Ap5A hydrolase, EC 3.6.1.61
   P1,P5-Bis(5'-adenosyl) pentaphosphate + H2O => ADP + ATP + 2 H+  (cytosol)
   Genes: apaH

54. ATP amine hydrolysis (spontaneous), EC 3.5.4.17, 3.5.4.18
   ATP + H2O + H+ => ITP + Ammonium  (cytosol)
   Genes: none (spontaneous)

55. Adentylate kinase (ITP)
   AMP + ITP <=> ADP + IDP  (cytosol)
   Genes: adk

56. Nucleoside triphosphate pyrophosphorylase (itp), EC 3.6.1.8, 3.6.1.-, 3.6.1.9
   H2O + ITP => H+ + IMP + Diphosphate  (cytosol)
   Genes: rdgB

57. Nucleoside-triphosphatase (ITP), EC 3.6.1.5
   H2O + ITP => H+ + IDP + Phosphate  (cytosol)
   Genes: rsgA or yjjX

58. Cytidylate kinase (CMP), EC 2.7.4.25, 2.7.4.14
   ATP + CMP <=> ADP + CDP  (cytosol)
   Genes: cmk

59. Nucleoside-diphosphate kinase (ATP:CDP), EC 2.7.4.6
   ATP + CDP <=> ADP + CTP  (cytosol)
   Genes: ndk or adk

60. Nucleoside triphosphate pyrophosphorylase (ctp), EC 3.6.1.8, 3.6.1.9, 3.6.1.65
   CTP + H2O => CMP + H+ + Diphosphate  (cytosol)
   Genes: nudG or mazG

61. Ribonucleoside-triphosphate reductase (CTP) (flavodoxin)
   CTP + 2 Flavodoxin reduced + 2 H+ => DCTP + 2 Flavodoxin semi oxidized + H2O  (cytosol)
   Genes: (fldA and fpr and nrdD and nrdG) or (fldB and fpr and nrdD and nrdG) or (fldA and nrdD) or (fldB and nrdD)

62. DCTP deaminase, EC 3.5.4.13
   DCTP + H2O + H+ => DUTP + Ammonium  (cytosol)
   Genes: dcd

63. DUTP diphosphatase, EC 3.6.1.-, 3.6.1.23, 3.6.1.9
   DUTP + H2O => DUMP + H+ + Diphosphate  (cytosol)
   Genes: dut or nudI

64. 5'-nucleotidase (dUMP), EC 3.1.3.5, 3.1.3.89
   DUMP + H2O => Deoxyuridine + Phosphate  (cytosol)
   Genes: yfbR or surE or yjjG

65. Deoxyuridine kinase (ATP:Deoxyuridine), EC 2.7.1.145, 2.7.1.21
   ATP + Deoxyuridine => ADP + DUMP + H+  (cytosol)
   Genes: tdk

66. Thymidylate synthase, EC 2.1.1.45
   DUMP + 5,10-Methylenetetrahydrofolate => 7,8-Dihydrofolate + DTMP  (cytosol)
   Genes: thyA

67. DTMP kinase, EC 2.7.4.13, 2.7.4.12, 2.7.4.9
   ATP + DTMP <=> ADP + DTDP  (cytosol)
   Genes: tmk

68. Nucleoside-diphosphate kinase (ATP:dTDP), EC 2.7.4.6
   ATP + DTDP <=> ADP + DTTP  (cytosol)
   Genes: adk or ndk

69. Nucleoside triphosphate pyrophosphorylase (dttp), EC 3.6.1.19, 3.6.1.9
   DTTP + H2O => DTMP + H+ + Diphosphate  (cytosol)
   Genes: mazG or nudI

70. 5'-nucleotidase (dTMP), EC 3.1.3.35, 3.1.3.89, 3.1.3.5
   DTMP + H2O => Phosphate + Thymidine  (cytosol)
   Genes: yfbR or surE or yjjG

71. Thymidine kinase (ATP:thymidine), EC 2.7.1.145, 2.7.1.21
   ATP + Thymidine => ADP + DTMP + H+  (cytosol)
   Genes: tdk

72. Nucleoside-diphosphate kinase (ATP:dUDP), EC 2.7.4.6
   ATP + DUDP <=> ADP + DUTP  (cytosol)
   Genes: ndk or adk

73. Nucleoside-diphosphate kinase (ATP:dCDP), EC 2.7.4.6
   ATP + DCDP <=> ADP + DCTP  (cytosol)
   Genes: adk or ndk

74. Nucleoside triphosphate pyrophosphorylase (dctp), EC 3.6.1.9, 3.6.1.12, 3.6.1.65
   DCTP + H2O => DCMP + H+ + Diphosphate  (cytosol)
   Genes: mazG or nudI or nudG

75. Cytidylate kinase (dCMP), EC 2.7.4.13, 2.7.4.14, 2.7.4.25
   ATP + DCMP <=> ADP + DCDP  (cytosol)
   Genes: cmk

76. 5'-nucleotidase (dCMP), EC 3.1.3.5, 3.1.3.89
   DCMP + H2O => Deoxycytidine + Phosphate  (cytosol)
   Genes: surE or yfbR

77. Deoxycytidine deaminase, EC 3.5.4.5
   Deoxycytidine + H2O + H+ => Deoxyuridine + Ammonium  (cytosol)
   Genes: cdd

78. Nucleoside-triphosphatase (CTP), EC 3.6.1.5, 3.6.1.15
   CTP + H2O => CDP + H+ + Phosphate  (cytosol)
   Genes: rsgA

79. Ribonucleoside-diphosphate reductase (CDP), EC 1.17.4.1
   CDP + Reduced thioredoxin => DCDP + H2O + Oxidized thioredoxin  (cytosol)
   Genes: ((nrdA and nrdB) and trxA) or ((nrdA and nrdB) and trxC)

80. Ribonucleoside-diphosphate reductase (CDP) (glutaredoxin)
   CDP + Glutaredoxin (reduced) => DCDP + Glutaredoxin (oxidized) + H2O  (cytosol)
   Genes: (grxA and (nrdE and nrdF)) or (grxC and (nrdE and nrdF)) or (grxD and (nrdE and nrdF)) or (grxB and (nrdE and nrdF))

81. Ribonucleoside-triphosphate reductase (CTP) (flavodoxin)
   CTP + Flavodoxin (reduced) - obsolete => DCTP + Flavodoxin (oxidized) - obsolete + H2O  (cytosol)
   Genes: (fldB and nrdD) or (fldA and fpr and nrdD and nrdG) or (fldA and nrdD) or (fldB and fpr and nrdD and nrdG)

82. CMP nucleosidase, EC 3.2.2.10
   CMP + H2O => Cytosine + Alpha-D-Ribose 5-phosphate  (cytosol)

83. Cytosine deaminase, EC 3.5.4.1
   Cytosine + H2O + H+ => Ammonium + Uracil  (cytosol)
   Genes: codA

84. GTP amine hydrolysis (spontaneous)
   GTP + H2O + H+ => Ammonium + XTP  (cytosol)
   Genes: none (spontaneous)

85. Nucleoside triphosphate pyrophosphorylase (xtp), EC 3.6.1.66, 3.6.1.-
   H2O + XTP => H+ + Diphosphate + Xanthosine 5'-phosphate  (cytosol)
   Genes: rdgB

86. Nucleoside-triphosphatase (XTP), EC 3.6.1
   H2O + XTP => H+ + Phosphate + XDP  (cytosol)
   Genes: yjjX

87. Guanylate cyclase, EC 4.6.1.2, 4.6.1.1
   GTP => 3',5'-Cyclic GMP + Diphosphate  (cytosol)

88. 3',5'-cyclic-nucleotide phosphodiesterase, EC 3.1.4.35, 3.1.4.17
   3',5'-Cyclic GMP + H2O => GMP + H+  (cytosol)
   Genes: dos

89. Gp4G hydrolase
   P1,P4-Bis(5'-guanosyl) tetraphosphate + H2O => 2 GDP + 2 H+  (cytosol)
   Genes: apaH

90. Nucleoside-diphosphate kinase (ATP:GDP), EC 2.7.4.6
   ATP + GDP <=> ADP + GTP  (cytosol)
   Genes: adk or ndk

91. Nucleoside-diphosphate kinase (ATP:UDP), EC 2.7.4.6
   ATP + UDP <=> ADP + UTP  (cytosol)
   Genes: adk or ndk

92. Nucleoside triphosphate pyrophosphorylase (utp), EC 3.6.1.8, 3.6.1.9
   H2O + UTP => H+ + Diphosphate + UMP  (cytosol)
   Genes: mazG

93. Ribonucleoside-triphosphate reductase (UTP) (flavodoxin)
   2 Flavodoxin reduced + 2 H+ + UTP => DUTP + 2 Flavodoxin semi oxidized + H2O  (cytosol)
   Genes: (fldA and fpr and nrdD and nrdG) or (fldB and fpr and nrdD and nrdG) or (fldA and nrdD) or (fldB and nrdD)

94. Ribonucleoside-triphosphate reductase (UTP) (flavodoxin)
   Flavodoxin (reduced) - obsolete + UTP => DUTP + Flavodoxin (oxidized) - obsolete + H2O  (cytosol)
   Genes: (fldA and fpr and nrdD and nrdG) or (fldB and nrdD) or (fldA and nrdD) or (fldB and fpr and nrdD and nrdG)

95. Nucleoside triphosphate pyrophosphorylase (gtp), EC 3.6.1.8, 3.6.1.-, 3.6.1.9
   GTP + H2O => GMP + H+ + Diphosphate  (cytosol)
   Genes: mutT or mazG

96. Nucleoside triphosphate pyrophosphorylase (atp), EC 3.6.1.8, 3.6.1.9
   ATP + H2O => AMP + H+ + Diphosphate  (cytosol)
   Genes: mazG

97. Nucleoside triphosphate tripolyhydrolase
   GTP + H2O => Guanosine + Inorganic triphosphate  (cytosol)
   Genes: dgt

98. Nicotinate-nucleotide adenylyltransferase, EC 2.7.7.18, 2.7.7.1
   ATP + H+ + Nicotinate D-ribonucleotide <=> Deamino-NAD+ + Diphosphate  (cytosol)
   Genes: nadD

99. 5'-nucleotidase (XMP), EC 3.1.3.5
   H2O + Xanthosine 5'-phosphate => Phosphate + Xanthosine  (periplasm)
   Genes: ushA or aphA

100. 5'-nucleotidase (IMP), EC 3.1.3.5, 3.1.3.99
   H2O + IMP => Inosine + Phosphate  (periplasm)
   Genes: ushA or aphA

101. 5'-nucleotidase (dIMP) (periplasm)
   DIMP C10H12N4O7P + H2O => Deoxyinosine + Phosphate  (periplasm)
   Genes: ushA or aphA

102. 5'-nucleotidase (dUMP), EC 3.1.3.5, 3.1.3.89
   DUMP + H2O => Deoxyuridine + Phosphate  (periplasm)
   Genes: ushA or aphA

103. 5'-nucleotidase (UMP), EC 3.1.3.5
   H2O + UMP => Phosphate + Uridine  (periplasm)
   Genes: ushA or aphA

104. 5'-nucleotidase (dCMP), EC 3.1.3.5, 3.1.3.89
   DCMP + H2O => Deoxycytidine + Phosphate  (periplasm)
   Genes: ushA or aphA

105. 5'-nucleotidase (CMP), EC 3.1.3.5, 3.1.3.91
   CMP + H2O => Cytidine + Phosphate  (cytosol)
   Genes: surE

106. Cytidine deaminase, EC 3.5.4.5
   Cytidine + H2O + H+ => Ammonium + Uridine  (cytosol)
   Genes: cdd

107. Cytidine kinase (GTP), EC 2.7.1.48, 2.7.1.213
   Cytidine + GTP => CMP + GDP + H+  (cytosol)
   Genes: udk

108. 5'-nucleotidase (CMP), EC 3.1.3.5, 3.1.3.91
   CMP + H2O => Cytidine + Phosphate  (periplasm)
   Genes: ushA or aphA

109. 5'-nucleotidase (dTMP), EC 3.1.3.35, 3.1.3.89, 3.1.3.5
   DTMP + H2O => Phosphate + Thymidine  (periplasm)
   Genes: ushA or aphA

110. 5'-nucleotidase (dAMP), EC 3.1.3.5, 3.1.3.89
   DAMP + H2O => Deoxyadenosine + Phosphate  (periplasm)
   Genes: ushA or aphA

111. 5'-nucleotidase (AMP), EC 3.1.3.5
   AMP + H2O => Adenosine + Phosphate  (cytosol)
   Genes: surE

112. Adenosine deaminase, EC 3.5.4.4
   Adenosine + H2O + H+ => Inosine + Ammonium  (cytosol)
   Genes: add

113. Adenosine kinase, EC 2.7.1.74, 2.7.1.20
   Adenosine + ATP => ADP + AMP + H+  (cytosol)
   Genes: adk

114. 5'-nucleotidase (AMP), EC 3.1.3.5
   AMP + H2O => Adenosine + Phosphate  (periplasm)
   Genes: ushA or aphA

115. Ribonucleoside-diphosphate reductase (GDP), EC 1.17.4.1
   GDP + Reduced thioredoxin => DGDP + H2O + Oxidized thioredoxin  (cytosol)
   Genes: ((nrdA and nrdB) and trxA) or ((nrdA and nrdB) and trxC)

116. Deoxyguanylate kinase (dGMP:ATP), EC 2.7.4.13, 2.7.4.12, 2.7.4.8
   ATP + DGMP <=> ADP + DGDP  (cytosol)
   Genes: gmk

117. Nucleoside-diphosphate kinase (ATP:dGDP), EC 2.7.4.6
   ATP + DGDP <=> ADP + DGTP  (cytosol)
   Genes: adk or ndk

118. Nucleoside triphosphate tripolyhydrolase, EC 3.1.5.1
   DGTP + H2O => Deoxyguanosine + Inorganic triphosphate  (cytosol)
   Genes: dgt

119. Nucleoside triphosphate pyrophosphorylase (dgtp), EC 3.6.1.-, 3.6.1.19, 3.6.1.9
   DGTP + H2O => DGMP + H+ + Diphosphate  (cytosol)
   Genes: mutT or mazG

120. 5'-nucleotidase (dGMP), EC 3.1.3.5, 3.1.3.89
   DGMP + H2O => Deoxyguanosine + Phosphate  (cytosol)
   Genes: yfbR or surE

121. Ribonucleoside-diphosphate reductase (GDP) (glutaredoxin)
   GDP + Glutaredoxin (reduced) => DGDP + Glutaredoxin (oxidized) + H2O  (cytosol)
   Genes: (grxA and (nrdE and nrdF)) or (grxC and (nrdE and nrdF)) or (grxB and (nrdE and nrdF)) or (grxD and (nrdE and nrdF))

122. 5'-nucleotidase (dGMP), EC 3.1.3.5, 3.1.3.89
   DGMP + H2O => Deoxyguanosine + Phosphate  (periplasm)
   Genes: ushA or aphA

123. Ribonucleoside-diphosphate reductase (UDP), EC 1.17.4.1
   Reduced thioredoxin + UDP => DUDP + H2O + Oxidized thioredoxin  (cytosol)
   Genes: ((nrdA and nrdB) and trxA) or ((nrdA and nrdB) and trxC)

124. Ribonucleoside-diphosphate reductase (UDP) (glutaredoxin)
   Glutaredoxin (reduced) + UDP => DUDP + Glutaredoxin (oxidized) + H2O  (cytosol)
   Genes: (grxA and (nrdE and nrdF)) or (grxB and (nrdE and nrdF)) or (grxC and (nrdE and nrdF)) or (grxD and (nrdE and nrdF))

125. Ribonucleoside-triphosphate reductase (ATP) (flavodoxin)
   ATP + 2 Flavodoxin reduced + 2 H+ => DATP + 2 Flavodoxin semi oxidized + H2O  (cytosol)
   Genes: (fldA and fpr and nrdD and nrdG) or (fldB and fpr and nrdD and nrdG) or (fldA and nrdD) or (fldB and nrdD)

126. DATP amine hydrolysis (spontaneous)
   DATP + H2O + H+ => DITP(4-) + Ammonium  (cytosol)
   Genes: none (spontaneous)

127. Nucleoside triphosphate pyrophosphorylase (ditp), EC 3.6.1.66, 3.6.1.-
   DITP(4-) + H2O => DIMP C10H12N4O7P + H+ + Diphosphate  (cytosol)
   Genes: rdgB

128. 5'-nucleotidase (dIMP)
   DIMP C10H12N4O7P + H2O => Deoxyinosine + Phosphate  (cytosol)
   Genes: yfbR or surE

129. Nucleoside-triphosphatase (dITP)
   DITP(4-) + H2O => DIDP; 2'-deoxyinosine-5'-diphosphate(3-) + H+ + Phosphate  (cytosol)
   Genes: yjjX

130. Nucleoside-diphosphate kinase (ATP:dADP), EC 2.7.4.6
   ATP + DADP <=> ADP + DATP  (cytosol)
   Genes: adk or ndk

131. Nucleoside triphosphate pyrophosphorylase (datp), EC 3.6.1.19, 3.6.1.9
   DATP + H2O => DAMP + H+ + Diphosphate  (cytosol)
   Genes: mazG or nudB

132. Deoxyadenylate kinase, EC 2.7.4.11, 2.7.4.13, 2.7.4.3
   ATP + DAMP <=> ADP + DADP  (cytosol)
   Genes: adk

133. 5'-nucleotidase (dAMP), EC 3.1.3.5, 3.1.3.89
   DAMP + H2O => Deoxyadenosine + Phosphate  (cytosol)
   Genes: yfbR or surE

134. Deoxyadenosine deaminase, EC 3.5.4.4
   Deoxyadenosine + H2O + H+ => Deoxyinosine + Ammonium  (cytosol)
   Genes: add

135. Ribonucleoside-triphosphate reductase (GTP) (flavodoxin)
   2 Flavodoxin reduced + GTP + 2 H+ => DGTP + 2 Flavodoxin semi oxidized + H2O  (cytosol)
   Genes: (fldA and fpr and nrdD and nrdG) or (fldB and fpr and nrdD and nrdG) or (fldA and nrdD) or (fldB and nrdD)

136. 5'-nucleotidase (GMP), EC 3.1.3.5
   GMP + H2O => Guanosine + Phosphate  (periplasm)
   Genes: ushA or aphA

137. Nucleoside-triphosphatase (GTP), EC 3.6.1.5, 3.6.5.5, 3.6.1.15, 3.6.5.3, 3.6.5.1, 3.6.5.2, 3.6.5.6, 3.6.5.4
   GTP + H2O => GDP + H+ + Phosphate  (cytosol)
   Genes: rsgA

138. Nucleoside-triphosphatase (GTP) (periplasm), EC 3.6.1.5, 3.6.5.5, 3.6.1.15, 3.6.5.3, 3.6.5.1, 3.6.5.2, 3.6.5.6, 3.6.5.4
   GTP + H2O => GDP + H+ + Phosphate  (periplasm)
   Genes: appA

139. Ribonucleoside-diphosphate reductase (ADP), EC 1.17.4.1
   ADP + Reduced thioredoxin => DADP + H2O + Oxidized thioredoxin  (cytosol)
   Genes: ((nrdA and nrdB) and trxC) or ((nrdA and nrdB) and trxA)

140. Ribonucleoside-diphosphate reductase (ADP) (glutaredoxin)
   ADP + Glutaredoxin (reduced) => DADP + Glutaredoxin (oxidized) + H2O  (cytosol)
   Genes: (grxB and (nrdE and nrdF)) or (grxC and (nrdE and nrdF)) or (grxD and (nrdE and nrdF)) or (grxA and (nrdE and nrdF))

141. Ribonucleoside-triphosphate reductase (ATP) (flavodoxin)
   ATP + Flavodoxin (reduced) - obsolete => DATP + Flavodoxin (oxidized) - obsolete + H2O  (cytosol)
   Genes: (fldB and fpr and nrdD and nrdG) or (fldB and nrdD) or (fldA and nrdD) or (fldA and fpr and nrdD and nrdG)

142. Ribonucleoside-triphosphate reductase (GTP) (flavodoxin)
   Flavodoxin (reduced) - obsolete + GTP => DGTP + Flavodoxin (oxidized) - obsolete + H2O  (cytosol)
   Genes: (fldA and nrdD) or (fldB and nrdD) or (fldB and fpr and nrdD and nrdG) or (fldA and fpr and nrdD and nrdG)

Subsystem: Nucleotide Salvage Pathway